Relations of Homo sapiens STK40 in Comparative Toxicogenomics Database, through Pathway Commons
Gene-to-gene relations here were derived automatically, often by joining two papers through a shared chemical. They need not mean that one gene acts on the other.

STK40 is affected by (-)-epigallocatechin 3-gallate [PMID 22079256]; 2,3,7,8-tetrachlorodibenzodioxine [PMID 18762178]; 2-methylcholine [PMID 21179406]; Arsenic [PMID 25304211]; CGP 52608 [PMID 28238834]; N(alpha)-methyl-L-tryptophan [PMID 31054353]; Zinc deficiency [PMID 18593933]; acrylamide [PMID 32763439]; benzene [PMID 19162166]; benzo[a]pyrene [PMID 27901495]; bisphenol A [PMID 21786754, 30903817]; carbamazepine [PMID 25979313]; chromium(6+) [PMID 30690063]; copper(II) sulfate [PMID 19549813]; cyclosporin A [PMID 20106945, 25562108, 27989131]; doxorubicin [PMID 29803840]; entinostat [PMID 27188386]; hydroquinone [PMID 31256213]; methylmercury chloride [PMID 28001369]; ozone [PMID 35430440]; paracetamol [PMID 21420995, 33387578]; phenobarbital [PMID 19159669]; potassium chromate [PMID 22079256, 22714537]; sunitinib [PMID 31533062]; temozolomide [PMID 31758290].
STK40 is affected by valproic acid [PMID 20546886, 23179753]; zoledronic acid [PMID 20977926].
STK40 is in a complex with RORA.